Reaction: H+ + NADPH + 2 Ferrileghemoglobin <-> NADP+ + 2 Ferroleghemoglobin (SABIO-RK)